Curated chemical-gene interactions, Comparative Toxicogenomics Database
Organism: Danio rerio

The compound results in increased expression of mRNA:
- abcf2a, arpp21, c3a.6, c6.2, clu, col8a1a, desma, ebp, fn1b, hmgcs1, lss, mat1a, ms4a17a.1, ms4a17a.3, msmo1, opn1lw2, ppp1r3b, ptgdsb.1, ptgdsb.2, socs3b, tagln, tcap, tgm2l, tmprss3a (PMID 29458080)

The compound results in decreased expression of mRNA:
- ankrd9, arrdc3b, atp2a1l, cox4i1l, duoxa, egln2, fosab, foxq1b, h1-0, h1-10, hif1an, klf11a, nfkbiaa, p4ha1b, ponzr3, tcima, tgm2a, tnni2b.2, zc2hc1a (PMID 29458080)

Effects on cell and tissue processes:
- the compound results in decreased embryo development, in Embryo, Nonmammalian (PMID 30265938)
- the compound results in decreased hatching, in Embryo, Nonmammalian (PMID 30265938)
- the compound results in decreased heart contraction, in Embryo, Nonmammalian, Heart (PMID 30265938)
- the compound results in decreased larval locomotory behavior, in Embryo, Nonmammalian (PMID 30265938)
- the compound results in decreased notochord development, in Embryo, Nonmammalian, Notochord (PMID 30265938)
- the compound results in decreased notochord morphogenesis, in Notochord (PMID 24136191)
- the compound results in decreased notochord morphogenesis, in Embryo, Nonmammalian, Notochord (PMID 16051294)
- the compound results in decreased oxidative phosphorylation, in Embryo, Nonmammalian, Mitochondria (PMID 30265938)
- the compound results in decreased somite development, in Embryo, Nonmammalian, Torso, Somites (PMID 16051294)

Compound: Ziram (MeSH D015039)
